Possible Homo sapiens genes, matched automatically to the figure's text: TLR4, LBP, CD14, CDC42, JAK2

Caption: Diagram illustrating the phagocytic signaling pathway initiated by TLR4-linked JAK2 activation during the internalization of B. abortus into macrophage. The interaction of B. abortus with TLR4 induces the activation of Cdc42 GTPase and JAK2, and the subsequent activation of PI3K and MAPKs promotes actin polymerization. This event contributes to the phagocytosis of B. abortus by macrophage. Lines with arrows denote an activating reaction, and the dotted line denotes uncertainty of the reaction.
Paper: Toll-Like Receptor 4-Linked Janus Kinase 2 Signaling Contributes to Internalization of Brucella abortus by Macrophages. Jin Ju Lee, et al. Infect Immun. 2013 Jul;81(7):2448-2458. PMC3697618, F7
Pathway figure: Diagram illustrating the phagocytic signaling pathway initiated by TLR4-linked JAK2 activation during the internalization of B
